Organism: Thermoplasma acidophilum (strain ATCC 25905 / DSM 1728 / JCM 9062 / NBRC 15155 / AMRC-C165)

Sub-pathway: (R)-mevalonate from acetyl-CoA
Step 2 of 3: Hydroxymethylglutaryl-CoA synthase, gene Ta1455, UniProt Q9HI87, EC 2.3.3.10
  acetoacetyl-CoA + acetyl-CoA + H2O => (3S)-3-hydroxy-3-methylglutaryl-CoA + CoA + H(+) [RHEA:10188]
  Evidence for the pathway: by sequence model

Pathway: (R)-mevalonate biosynthesis (metabolic intermediate biosynthesis) in Thermoplasma acidophilum (strain ATCC 25905 / DSM 1728 / JCM 9062 / NBRC 15155 / AMRC-C165).
